IRF3 mediated activation of type 1 IFN

Organism: Homo sapiens
Source: Reactome R-HSA-1606341

Interferon regulatory factors (IRF) IRF-3 and IRF-7 are the major modulators of IFN gene expression in response to pathogenic molecules. The relative contribution of IRF3 and IRF7 depends on the signaling pathway that is activated. Type I IFN production in cytosolic DNA-sensing pathway is mediated predominantly by IRF3 and partially by IRF7, since DNA-stimulated IFN-beta and IFN-alpha4 mRNA induction was strongly inhibited in IRF3-deficient mouse embryonic fibroblasts (MEFs), while remained normal (IFN-beta) or reduced (IFN-alpha4) in IRF7-deficient MEFs (Takaoke A et al 2007). IRF3 activation in response to B-DNA stimulation occurs via its co-recruitment with serine/threonine kinase TANK-binding kinase 1 (TBK1) or inducible IkB kinase (IKKi/IKKepsilon) to the C-terminal region of DAI.
References, PMID: 16413926, 19846511, 18375758, 17618271

Part of: ZBP1(DAI) mediated induction of type I IFNs

Steps, following the curated links (steps without a link are placed after those that make their inputs):

Step 1. Recruitment TBK1 to dsDNA:ZBP1 followed by its activation
2 TBK1 + 2 ATP + dsDNA:ZBP1 -> 2 ADP + dsDNA:ZBP1:pS-172-TBK1
Location: cytosol
ZBP1 (DAI) dimer formation enables recruitment of TBK1 and IRF3 to the C-terminal region of DAI in response to cytosolic DNA in murine L929 cells. This interaction is DNA-dependent as ZBP1(DAI) mutants that lack DNA binding domains neither recruited TBK1 nor activated IRF3 (Takaoka A et al 2007). Activation of IRF-3 and possibly IRF-7 promotes IFN gene expression.
Where:
  dsDNA:ZBP1 = complex of ZBP1:ZBP1, ZBP1 ligand
  ZBP1:ZBP1 = complex of 2 ZBP1
  ZBP1 ligand = any of HCMV dsDNA, HSV2 dsDNA
  dsDNA:ZBP1:pS-172-TBK1 = complex of 2 p-S172-TBK1, dsDNA:ZBP1
  p-S172-TBK1: with O-phospho-L-serine at 172
References, PMID: 17618271
Follows, from another pathway: ZBP1 binds cytosolic DNA (in ZBP1(DAI) mediated induction of type I IFNs)
Next: step 2

Step 2. Recruitment of IRF3 to activated ZBP1:TBK1
2 IRF3 + dsDNA:ZBP1:pS-172-TBK1 -> dsDNA:ZBP1:pS-172-TBK:IRF3
Location: cytosol
Inhibitors (-): TBK1:amlexanox
ZBP1 (DAI) dimer formation enables recruitment of TBK1 and IRF3 to the C-terminal region of DAI in response to cytosolic DNA in murine L929 cells. This interaction is DNA-dependent as ZBP1(DAI) mutants that lack DNA binding domains neither recruited TBK1 nor activated IRF3 (Takaoka A et al 2007). Activation of IRF-3 and possibly IRF-7 promotes IFN gene expression.
Where:
  dsDNA:ZBP1:pS-172-TBK:IRF3 = complex of 2 IRF3, dsDNA:ZBP1:pS-172-TBK1
  TBK1:amlexanox = complex of AA-673, dsDNA:ZBP1:pS-172-TBK1
  AA-673 = amlexanox [Guide to Pharmacology:7113]
References, PMID: 17618271
Next: step 3

Step 3. Phosphorylation and release of IRF3
dsDNA:ZBP1:pS-172-TBK:IRF3 + 10 ATP -> 10 ADP + 2 p-T,4S-IRF3 + dsDNA:ZBP1:pS-172-TBK1
Location: cytosol
Inhibitors (-): NLRP4:DTX4:dsDNA:ZBP1:pS-172-TBK1
IRF3 is activated through a two-step phosphorylation in the C-terminal domain mediated by TBK1 and/or IKKi, requiring Ser386 and/or Ser385- site 1; and a cluster of serine/threonine residues between Ser396 and Ser405- site 2 [Panne et al 2007]. Phosphorylated residues at site 2 (Ser396 - Ser405) alleviate autoinhibition to allow interaction with CBP (CREB-binding protein) and facilitate phosphorylation at site 1 (Ser385 or Ser386). Phosphorylation at site 1 is required for IRF3 dimerization.
Where:
  p-T,4S-IRF3: with O-phospho-L-serine at 396, O-phospho-L-serine at 398, O-phospho-L-serine at 402, O-phospho-L-serine at 405, O-phospho-L-threonine at 404
  NLRP4:DTX4:dsDNA:ZBP1:pS-172-TBK1 = complex of DTX4, NLRP4, dsDNA:ZBP1:pS-172-TBK1
References, PMID: 9463386, 17526488, 12692549
Next: step 4

Step 4. p-T,4S-IRF3 is dimerized
2 p-T,4S-IRF3 -> IRF3:IRF3 phosphorylated
Location: cytosol
IRF3 phosphorylation promotes IRF3 dimerization and nuclear translocation, which results in the production of type I interferons (IFNs).
Where:
  IRF3:IRF3 phosphorylated = complex of 2 p-T,4S-IRF3
References, PMID: 17483521, 17526488, 11035028
Follows, from another pathway: IRF3 is phosphorylated by TBK1 (in IRF3-mediated induction of type I IFN)
Next: step 5

Step 5. Dimerized phospho-IRF3 migrates to the nucleus
IRF3:IRF3 phosphorylated [cytosol] -> p-T,4S-IRF3:p-T,4S-IRF3 [nucleoplasm]
IRF3-P:IRF3-P' is translocated from cytosol to nucleoplasm.
Where:
  p-T,4S-IRF3:p-T,4S-IRF3 = complex of 2 p-5S-IRF3
  p-5S-IRF3: with O-phospho-L-serine at 396, O-phospho-L-serine at 398, O-phospho-L-serine at 402, O-phospho-L-serine at 405, O-phospho-L-threonine at 404
References, PMID: 12692549
Leads on, in another pathway, to: Beta-catenin enhances association of IRF3 with CBP/p300 (in LRR FLII-interacting protein 1 (LRRFIP1) activates type I IFN production)

Step 6. TBK1 binds amlexanox
AA-673 + dsDNA:ZBP1:pS-172-TBK1 -> TBK1:amlexanox
Location: cytosol
The Serine/threonine-protein kinase TBK1 binds amlexanox, a small-molecule drug that reduces imflammatory processes associated with obesity (Reilly et al. 2013). TBK1 is a component of a signaling cascade that targets IRF3, which in turn appears to be a key mediator of the resistance observed in bats to symptoms of coronavirus infection (Banerjee et al. 2020).
References, PMID: 23396211, 32179480

Participating genes (5): DTX4, IRF3, NLRP4, TBK1, ZBP1